Pathway figure: Proposed biosynthetic pathway to phenylpropenes in  basil
Paper: An Investigation of the Storage and Biosynthesis of  Phenylpropenes in Sweet Basil. David R. Gang, et al. Plant Physiol. 2001 Feb;125(2):539-555. PMC64856, F1

Caption: Proposed biosynthetic pathway to phenylpropenes in basil. Enzymes are as follows: C4H, cinnamate 4-hydroxylase; C3H, p-coumarate 3-hydroxylase; CC3H, p-coumaroyl-CoA 3-hydroxylase; CCR, cinnamoyl-CoA reductase; and CAD, cinnamyl alcohol dehydrogenase. Dotted lines indicate hypothetical reactions; hypothetical intermediates are boxed. The phenylpropanoid pathway involving methylations of the CoA esters (as opposed to the free acids) is shown in brackets.
